Type: protein
Organism: Homo sapiens

Targets:
- [this protein] up-regulates the activity of ITCH by binding. PMID 19580544
- [this protein] up-regulates the activity of WWP1 by binding. PMID 19580544

Regulator: SPART
Identifier: Q8N0X7
Protein name: Spartin